MNXR96757: ATP Creatine kinase

Reaction: H(+) (MNXM1) + ADP (MNXM40333) + N-phosphocreatine (MNXM90130) = ATP (MNXM3) + creatine (MNXM728947)
Mass and charge balanced.
Compounds:
- H(+) (MNXM1; mnx:PROTON), H, charge 1, SMILES [H+]
- ADP (MNXM40333; chebi:456216), C10H12N5O10P2, charge -3, SMILES NC1=NC=NC2=C1N=CN2[C@@H]1O[C@H](COP(=O)([O-])OP(=O)([O-])[O-])[C@@H](O)[C@H]1O
- N-phosphocreatine (MNXM90130; chebi:58092), C4H8N3O5P, charge -2, SMILES CN(CC(=O)[O-])C(=[NH2+])NP(=O)([O-])[O-]
- ATP (MNXM3; chebi:30616), C10H12N5O13P3, charge -4, SMILES NC1=NC=NC2=C1N=CN2[C@@H]1O[C@H](COP(=O)([O-])OP(=O)([O-])OP(=O)([O-])[O-])[C@@H](O)[C@H]1O
- creatine (MNXM728947; chebi:57947), C4H9N3O2, charge 0, SMILES CN(CC(=O)[O-])C(N)=[NH2+]
EC numbers: 2.7.3.2 (creatine kinase)

The same reaction in each source database:
- BiGG CK (ATP Creatine kinase): ADP C10H12N5O10P2 + Phosphocreatine = ATP C10H12N5O13P3 + Creatine cytosol
- BiGG CK_cho (ATP Creatine kinase): ADP C10H12N5O10P2 + H+ + Phosphocreatine = ATP C10H12N5O13P3 + Creatine cytosol
- BiGG CKc (ATP Creatine kinase (c)): ADP C10H12N5O10P2 + Phosphocreatine = ATP C10H12N5O13P3 + Creatine cytosol
- BiGG CKc_cho (ATP Creatine kinase (c)): ADP C10H12N5O10P2 + H+ + Phosphocreatine = ATP C10H12N5O13P3 + Creatine cytosol
- KEGG R01881 (ATP:creatine N-phosphotransferase): ATP + Creatine <=> ADP + Phosphocreatine
- MetaCyc CREATINE-KINASE-RXN: creatine + ATP <=> H+ + Nomega-phosphocreatine + ADP
- Rhea 17157: creatine + ATP = N-phosphocreatine + ADP + H(+)
- SABIO-RK 1941: ATP + Creatine = ADP + Phosphocreatine
- ModelSEED rxn01371 (ATP:creatine N-phosphotransferase; ATP:creatine phosphotransferase; BB-CK; CK; CK-BB; CK-MB; CK-MM; CKMiMi; MB-CK; MM-CK; Mi-CK; MiMi-CK; R01881; adenosine triphosphate-creatine transphosphorylase; creatine kinase; creatine phosphokinase; creatine phosphotransferase; phosphocreatine kinase): ATP + Creatine = ADP + H+ + Phosphocreatine
- ModelSEED rxn19327 (CK-MM; ATP:creatine N-phosphotransferase; ATP:creatine phosphotransferase; BB-CK; CK; CK-BB; CK-MB; CKMiMi; CREATINE-KINASE-RXN.m; MB-CK; MM-CK; Mi-CK; MiMi-CK; adenosine triphosphate-creatine transphosphorylase; creatine kinase; creatine phosphokinase; creatine phosphotransferase; phosphocreatine kinase): ATP + Creatine = ADP + H+ + Phosphocreatine
- VMH CK: ATP + creatine => h + ADP + Phosphocreatine
- VMH CKc: ATP + creatine => h + ADP + Phosphocreatine
